# DGKH
Organism: Homo sapiens
Identifier: Q86XP1
Protein name: Diacylglycerol kinase eta

Regulation collected from pathway and interaction resources:
- FOXP3 (Forkhead box protein P3) regulates transcription of DGKH [HTRIdb; PMID 20554955]

Intercellular roles and location: intracellular, plasma membrane